A compound

Properties:
- Formula: C20H28O4
- Exact mass: 332.1988
- Mol weight: 332.43

Reactions:
- 11-Hydroxyferruginol + 3 [Reduced NADPH---hemoprotein reductase] + 3 Oxygen <=> this compound + 3 [Oxidized NADPH---hemoprotein reductase] + 4 H2O (R11973, EC 1.14.14.61)

Pathways:
- Diterpenoid biosynthesis (map00904)
- Biosynthesis of secondary metabolites (map01110)

The compound described above: Carnosic acid
KEGG compound C21818
Also called: Salvin; 11,12-Dihydroxyabieta-8,11,13-trien-20-oic acid

Cross-references:
- CAS: 3650-09-7
